# steroidogenic acute regulatory protein, mitochondrial
KEGG ortholog K16931
Symbol: STAR

[Pathways]
* map04900 (map04900)
* Ovarian steroidogenesis (map04913)
* Aldosterone synthesis and secretion (map04925)
* Cortisol synthesis and secretion (map04927)
* Cushing syndrome (map04934)
* Cholesterol metabolism (map04979)

[Diseases]
* Congenital adrenal hyperplasia (H00216)

[Genes in model organisms]
* Homo sapiens (human): STAR
* Mus musculus (house mouse): Star
* Rattus norvegicus (rat): Star
* Danio rerio (zebrafish): star2, star

[Cross-references]
* GO: 0120020

[References]
* Miller WL. Steroidogenic acute regulatory protein (StAR), a novel mitochondrial cholesterol transporter. Biochim Biophys Acta 1771:663-76 (2007) doi:10.1016/j.bbalip.2007.02.012
* Gradi A et al. The human steroidogenic acute regulatory (StAR) gene is expressed in the urogenital system and encodes a mitochondrial polypeptide. Biochim Biophys Acta 1258:228-33 (1995) PMID:7548191
